Curated chemical-gene interactions, Comparative Toxicogenomics Database
Organism: Mus musculus

Interactions in context:
- 2-cyano-3-hydroxy-N-(4-(trifluoromethyl)phenyl)-2-hepten-6-ynamide inhibits the reaction [Ubiquinone affects the reaction [DHODH protein results in increased oxidation of the compound]] (PMID 11248707)
- teriflunomide inhibits the reaction [Ubiquinone affects the reaction [DHODH protein results in increased oxidation of the compound]] (PMID 11248707)
- Ubiquinone affects the reaction [DHODH protein results in increased oxidation of the compound] (PMID 11248707)
- X 910279 inhibits the reaction [Ubiquinone affects the reaction [DHODH protein results in increased oxidation of the compound]] (PMID 11248707)

Compound: 4,5-dihydroorotic acid (MeSH C004768)
